Factors and intermediates of fungal ergosterol biosynthetic pathway
Transcriptional profiling analysis of Penicillium digitatum, the causal agent of citrus green mold, unravels an inhibited ergosterol biosynthesis pathway in response to citral. Qiuli OuYang, et al. BMC Genomics. 2016;17:599. PMC4982135, Fig. 6

Text mining of the figure suggests these Homo sapiens genes: C5, CUZD1, MSMO1, KCNH6, ERG
